Complex: APOL1 complex B (APOL1, APOA1, HPR, FN1, IGHM)
Species: Homo sapiens
Database: CORUM
Description: Based on the results from three fractionation procedures, APOL1-containing complexes do not appear to reside in typical serum HDL particles, as defined by density, charge, and size.
Functions: regulation of plasma lipoprotein particle levels
Cell line: serum of eighty-four unrelated healthy African Americans without nephropathy
Purification: coimmunoprecipitation; cosedimentation through density gradient
Reference: PMID 26586272

Subunits (5):
- APOA1 (apolipoprotein A1): Apolipoprotein A-I
- APOL1 (apolipoprotein L1): Apolipoprotein L1
- FN1 (fibronectin 1): Fibronectin
- HPR (haptoglobin-related protein): Haptoglobin-related protein
- IGHM (immunoglobulin heavy constant mu): Immunoglobulin heavy constant mu
